# SCF(COI1) ubiquitin ligase complex, variant CUL2-RBX1A-ASK9
Organism: Arabidopsis thaliana
Complex Portal accession: CPX-1479
Also called: Cullin-RING ubiquitin Ligase 1 complex; Cullin-Really Interesting New Gene E3 Ligase 1; Cullin-RING E3 ubiquitin ligase 1; SCF-COI1 ubiquitin-ligase complex; CRL1 complex; Cullin-RING Ligase 1 complex
Assembly: Heterotetramer

SCF(COI1) is a member of the SCF (Skp1-Cullin-F-box) E3 ubiquitin ligase family, which catalyse the last step of ubiquitination cascade, promoting transfer of ubiquitin from an E2 enzyme to form a covalent bond with a substrate lysine. It perceives jasmonate signal and degrades Jasmonate ZIM Domain (JAZ) proteins, which repress the transcription factor MYC2 (Q39204) that binds to cis-acting elements of jasmonate response genes.

Properties: CUL2 is rigid and elongated and functions as a scaffold in the complex. ASK9 binds to the N-terminal Cullin repeat region 1 of CUL2 (CR1) and acts as an adapter recruiting the F-box protein COI1 which binds jasmonate and the substrate JAZ proteins. RBX1A binds to the C-terminal cullin-homology domain of CUL2 (CH) and recruits the E2 enzyme. N-terminal tri-helical F-box motif of COI1 binds to ASK9 via its C-terminal horseshoe-shaped solenoid domain formed by 18 tandem leucine-rich repeats (LRR). The top surface of the COI1 LRR domain has three long intra-repeat loops (loop-2, loop-12 and loop-14) that are involved in hormone and polypeptide substrate binding. The short Glu200-Val220 sequence of JAZ family protein TIFY10A (Q9LMA8) functions as the JAZ1 degron. Inositol pentakisphosphate functions as a cofactor of COI1 and potentiates jasmonate perception by the complex.

Gene Ontology: jasmonic acid mediated signaling pathway (GO:0009867); response to jasmonic acid (GO:0009753); SCF ubiquitin ligase complex (GO:0019005)

Components:
jasmonates (CHEBI:24937), 1 copy
zinc(2+) (CHEBI:29105), 3 copies
COI1 (Coronatine-insensitive protein 1, UniProt O04197), 1 copy
RBX1A (RING-box protein 1a, UniProt Q940X7), 1 copy
ASK9 (SKP1-like protein 9, UniProt Q9LSX9), 1 copy
CUL2 (Cullin-2, UniProt Q9SRZ0), 1 copy

EC: 2.3.2.27
Evidence: biological system reconstruction evidence based on inference from background scientific knowledge used in manual assertion (ECO:0005547)
References: PMID 21554755, PMID 20927106